MNXR189448: hydroxylamine reductase

Reaction: AH2 + hydroxylamine = A + NH4(+) + H2O
Not balanced or not checked.
Compounds:
- AH2 (MNXM1105763; chebi:17499), H4*, charge 0, SMILES [H][*]([H])([H])[H]
- hydroxylamine (MNXM730229; chebi:15429), H3NO, charge 0, SMILES [H]ON([H])[H]
- A (MNXM35; chebi:13193), H4*, charge 0, SMILES [H][*]([H])([H])[H]
- NH4(+) (MNXM729302; chebi:28938), H4N, charge 1, SMILES [H][N+]([H])([H])[H]
- H2O (WATER; mnx:WATER), H2O, charge 0, SMILES [H]O[H]
EC numbers: 1.7.99.1 (hydroxylamine reductase)

The same reaction in each source database:
- Rhea 22052: A + NH4(+) + H2O = hydroxylamine + AH2 + H(+)
